Subunit: CHAC1
Organism: Homo sapiens

Complexes listed under this subunit:
1. HT_DM_Cluster189: SELENOH, CHAC2, CHAC1 [Compleat; PMID 22036573]